Curated chemical-gene interactions, Comparative Toxicogenomics Database
Organism: Mus musculus

The compound results in decreased expression of mRNA:
- Abcc2, Cyp27a1, Cyp7a1, Cyp7b1, Cyp8b1, Fabp6, Fgf15, Nr0b2, Nr1h4, Nr5a2, Slc10a1, Slc51a, Slc51b, Slco1a1 (PMID 38311468)
- Cldn1, Il1b, Il6, Ocln, Tjp1, Tnf (PMID 33002524)

The compound results in increased expression of protein:
- Il1b, Il6, Tnf (PMID 34453961)
- Ccnd1, Ppp1ca (PMID 16495211)
- Srxn1 (PMID 27358234)

The compound results in increased activity of protein:
- Alpl, Got1, Gpt (PMID 38311468)
- Jun (PMID 16478524)

The compound results in increased expression of mRNA:
- Cyp27a1 (PMID 38311468)
- Fas (PMID 10675359)

The compound affects the expression of mRNA:
- Abcc3 (PMID 38311468)

The compound results in decreased expression of protein:
- Fas (PMID 10675359)

The compound results in increased cleavage of protein:
- Sptan1 (PMID 16478524)

Interactions in context:
- the compound inhibits the reaction [Acetaminophen results in increased expression of ABCC4 protein] (PMID 18468992)
- the compound inhibits the reaction [Carbon Tetrachloride results in increased expression of ACTA2 mRNA] (PMID 37573684)
- the compound inhibits the reaction [Carbon Tetrachloride results in increased expression of ACTA2 protein] (PMID 37573684)
- the compound inhibits the reaction [Carbon Tetrachloride results in increased phosphorylation of AKT1 protein] (PMID 38348705)
- the compound inhibits the reaction [Carbon Tetrachloride results in increased activity of ALPL protein] (PMID 37573684)
- the compound inhibits the reaction [Carbon Tetrachloride results in increased expression of COL1A1 mRNA] (PMID 37573684)
- the compound inhibits the reaction [Carbon Tetrachloride results in increased expression of and results in increased secretion of COL3A1 protein] (PMID 37573684)
- the compound inhibits the reaction [Carbon Tetrachloride results in increased expression of COL3A1 mRNA] (PMID 37573684)
- the compound inhibits the reaction [Carbon Tetrachloride results in increased expression of FN1 mRNA] (PMID 37573684)
- the compound inhibits the reaction [Carbon Tetrachloride results in decreased expression of GCLC mRNA] (PMID 37573684)
- the compound inhibits the reaction [Carbon Tetrachloride results in decreased expression of GCLM mRNA] (PMID 37573684)
- the compound inhibits the reaction [Carbon Tetrachloride results in increased activity of GGT1 protein] (PMID 38348705)
- the compound inhibits the reaction [Carbon Tetrachloride results in increased activity of GOT1 protein] (PMID 37573684)
- the compound inhibits the reaction [Carbon Tetrachloride results in increased activity of GPT protein] (PMID 37573684, 38348705)
- the compound inhibits the reaction [Carbon Tetrachloride results in decreased activity of GSR protein] (PMID 37573684)
- the compound inhibits the reaction [Carbon Tetrachloride results in increased expression of HMOX1 protein] (PMID 38348705)
- the compound inhibits the reaction [Carbon Tetrachloride results in increased expression of IFNG protein] (PMID 37573684)
- IKBKB protein affects the susceptibility to the compound (PMID 20159942)
- the compound inhibits the reaction [Carbon Tetrachloride results in increased expression of IL1B mRNA] (PMID 37573684)
- the compound inhibits the reaction [Carbon Tetrachloride results in increased expression of IL1B protein] (PMID 37573684)
- the compound inhibits the reaction [Carbon Tetrachloride results in increased expression of IL6 mRNA] (PMID 37573684)
- the compound inhibits the reaction [Carbon Tetrachloride results in increased expression of IL6 protein] (PMID 37573684)
- 3,9-bis((ethylthio)methyl)-K-252a inhibits the reaction [the compound results in increased activity of JUN protein] (PMID 16478524)
- the compound results in increased phosphorylation of and results in increased localization of JUN protein (PMID 16478524)
- the compound inhibits the reaction [Carbon Tetrachloride results in increased expression of KRAS protein] (PMID 38348705)
- the compound inhibits the reaction [Carbon Tetrachloride results in increased activity of LDHA protein] (PMID 37573684)
- NDUFS4 protein affects the susceptibility to the compound (PMID 21383081)
- the compound inhibits the reaction [Carbon Tetrachloride results in decreased expression of NFE2L2 mRNA] (PMID 37573684)
- the compound inhibits the reaction [Carbon Tetrachloride results in increased expression of NFE2L2 protein] (PMID 38348705)
- the compound inhibits the reaction [Tetradecanoylphorbol Acetate results in increased activity of ODC1 protein] (PMID 9270009)
- the compound inhibits the reaction [Carbon Tetrachloride results in increased expression of PTGS2 protein] (PMID 37573684)
- the compound results in decreased phosphorylation of and results in decreased activity of RB1 protein (PMID 16495211)
- the compound inhibits the reaction [Carbon Tetrachloride results in decreased activity of SOD1 protein] (PMID 37573684)
- 3,9-bis((ethylthio)methyl)-K-252a inhibits the reaction [the compound results in increased cleavage of SPTAN1 protein] (PMID 16478524)
- the compound inhibits the reaction [Carbon Tetrachloride results in increased expression of TNF mRNA] (PMID 37573684)
- the compound inhibits the reaction [Carbon Tetrachloride results in increased expression of TNF protein] (PMID 37573684)
- TNFRSF1A protein affects the susceptibility to the compound (PMID 20159942)
- TRAF2 protein affects the susceptibility to the compound (PMID 20159942)

Effects on cell and tissue processes:
- the compound inhibits the reaction [Carbon Tetrachloride results in increased alkaline phosphatase activity], in Serum (PMID 38348705)
- the compound inhibits the reaction [Carbon Tetrachloride results in decreased antioxidant activity], in Liver (PMID 37573684)
- 3,9-bis((ethylthio)methyl)-K-252a inhibits the reaction [the compound results in increased apoptotic process], in Neurons, Cells, Cultured (PMID 16478524)
- the compound inhibits the reaction [[TNF protein co-treated with Dactinomycin] results in increased apoptotic process], in Hepatocytes, Cells, Cultured (PMID 10675359)
- the compound results in decreased apoptotic process, in Hepatocytes (PMID 10675359)
- the compound results in increased apoptotic process, in Taste Buds, Cells (PMID 11151451)
- the compound results in increased apoptotic process, in Tongue, Epithelial Cells (PMID 11151451)
- the compound results in increased apoptotic process, in Neurons, Cells, Cultured (PMID 16478524)
- the compound inhibits the reaction [Carbon Tetrachloride results in increased bilirubin transport], in Liver (PMID 37573684)
- the compound inhibits the reaction [[9-cis-retinal results in increased cellular response to high light intensity] which results in increased cell death], in Photoreceptor Cells, Cell Line (PMID 24519941)
- the compound results in decreased cellular metabolic process, in Fibroblasts, Cell Line (PMID 33684465)
- the compound inhibits the reaction [Carbon Tetrachloride results in increased collagen fibril organization], in Liver (PMID 38348705)
- the compound inhibits the reaction [[Carbon Tetrachloride results in increased collagen fibril organization] which results in increased abundance of Hydroxyproline], in Liver (PMID 38348705)
- the compound inhibits the reaction [[Carbon Tetrachloride results in increased detection of oxidative stress] which results in decreased abundance of Glutathione], in Liver (PMID 38348705)
- the compound inhibits the reaction [[Carbon Tetrachloride results in increased detection of oxidative stress] which results in decreased superoxide dismutase activity], in Liver (PMID 38348705)
- the compound inhibits the reaction [[Carbon Tetrachloride results in increased detection of oxidative stress] which results in increased abundance of Malondialdehyde], in Liver (PMID 38348705)
- the compound inhibits the reaction [Carbon Tetrachloride results in decreased glutathione biosynthetic process], in Liver (PMID 37573684)
- the compound results in increased host-mediated regulation of intestinal microbiota composition, in Feces (PMID 33002524)
- the compound inhibits the reaction [[Carbon Tetrachloride results in increased hydroxyproline transport] which results in increased abundance of Hydroxyproline], in Liver (PMID 37573684)
- the compound results in decreased intestinal epithelial structure maintenance, in Ileum, Intestinal Mucosa (PMID 33002524)
- the compound results in decreased intestinal epithelial structure maintenance, in Colon, Intestinal Mucosa (PMID 33002524)
- [the compound results in decreased intestinal epithelial structure maintenance] which results in increased transepithelial transport, in Intestines, Intestinal Mucosa (PMID 33002524)
- [[the compound results in decreased intestinal epithelial structure maintenance] which results in increased transepithelial transport] which results in increased abundance of Lipopolysaccharides, in Blood (PMID 33002524)
- the compound inhibits the reaction [Carbon Tetrachloride results in increased L-aspartate:2-oxoglutarate aminotransferase activity], in Serum (PMID 38348705)
- the compound results in increased lipid oxidation, in Ileum (PMID 33002524)
- the compound results in increased lipid oxidation, in Colon (PMID 33002524)
- [the compound results in increased lipid oxidation] which results in increased abundance of Malondialdehyde, in Ileum (PMID 33002524)
- [the compound results in increased lipid oxidation] which results in increased abundance of Malondialdehyde, in Colon (PMID 33002524)
- the compound results in decreased locomotion involved in locomotory behavior (PMID 34453961)
- the compound results in increased micronucleus organization, in Bone Marrow Cells, Erythrocytes (PMID 32512035)
- the compound inhibits the reaction [Oxygen deficiency results in increased negative regulation of ATP biosynthetic process], in Myocytes, Cardiac, Cell Line (PMID 28942281)
- the compound results in increased negative regulation of bile acid metabolic process, in Colon (PMID 38311468)
- the compound results in increased negative regulation of bile acid secretion, in Blood, Serum (PMID 38311468)
- the compound results in increased negative regulation of eating behavior (PMID 33002524)
- the compound results in increased negative regulation of superoxide dismutase activity, in Ileum (PMID 33002524)
- the compound results in increased negative regulation of superoxide dismutase activity, in Colon (PMID 33002524)
- the compound inhibits the reaction [Carbon Tetrachloride results in increased positive regulation of collagen biosynthetic process], in Liver (PMID 37573684)
- the compound inhibits the reaction [Carbon Tetrachloride results in increased positive regulation of inflammatory response], in Liver (PMID 37573684)
- the compound results in decreased positive regulation of mitochondrial membrane potential, in Myocytes, Cardiac, Cell Line (PMID 28942281)
- the compound inhibits the reaction [Carbon Tetrachloride results in increased positive regulation of reactive oxygen species biosynthetic process], in Liver (PMID 37573684)
- 4-Acetamido-4'-isothiocyanatostilbene-2,2'-disulfonic Acid inhibits the reaction [the compound results in decreased regulation of cell size], in Macrophages, Cell Line (PMID 6270161)
- the compound results in decreased regulation of cell size, in Macrophages, Cell Line (PMID 6270161)
- the compound inhibits the reaction [Carbon Tetrachloride results in decreased superoxide dismutase activity], in Liver (PMID 38348705)
- the compound results in decreased voluntary musculoskeletal movement, in Body Regions (PMID 33002524)

Compound: Colchicine (MeSH D003078)
